Curated chemical-gene interactions, Comparative Toxicogenomics Database
Organism: Homo sapiens

The compound results in decreased activity of protein:
- KCNH2 (PMID 28551711)

Compound: Azaperone (MeSH D001376)
